Enzyme: thiosulfate reductase (cytochrome)
EC 1.8.2.5
Class: Oxidoreductases > Acting on a sulfur group of donors > With a cytochrome as acceptor
Systematic name: sulfite,hydrogen sulfide:ferricytochrome-c3 oxidoreductase (thiosulfate-forming)

## Reaction
  sulfite + hydrogen sulfide + 2 ferricytochrome c3 = thiosulfate + 2 ferrocytochrome c3

## Reactions in KEGG
  Sulfite + Hydrogen sulfide + 2 Ferricytochrome c3 <=> Thiosulfate + 2 Ferrocytochrome c3 (R11606)

## Substrates
  sulfite; hydrogen sulfide; ferricytochrome c3

## Products
  thiosulfate; ferrocytochrome c3

## Comment
  The enzyme is found in sulfate-reducing bacteria. The source of the electrons is molecular hydrogen, via EC 1.12.2.1, cytochrome-c3 hydrogenase. The organisms utilize the sulfite that is produced for energy generation by EC 1.8.99.5, dissimilatory sulfite reductase.

## History
  EC 1.8.2.5 created 2017

## References
  Ishimoto et al. On the role of a cytochrome in the thiosulfate reduction by sulfate-reducing bacterium. B Chem Soc Jpn 28:231b-232 (1955)
  Ishimoto et al. Biochemical studies on sulfate reducing bacteria. VI. Separation of hydrogenase and thiosulfate reductase and partial purification of cytochrome and green pigment. J Biochem (Tokyo) 44:233-242 (1957)
  Nakatsukasa W and Akagi JM. Thiosulfate reductase isolated from Desulfotomaculum nigrificans. J Bacteriol 98:429-33 (1969) PMID:5784203
  Haschke RH and Campbell LL. Thiosulfate reductase of Desulfovibrio vulgaris. J Bacteriol 106:603-7 (1971) PMID:5573735
  Hatchikian EC. Purification and properties of thiosulfate reductase from Desulfovibrio gigas. Arch Microbiol 105:249-56 (1975) PMID:242299
  Aketagawa J et al. Purification and properties of thiosulfate reductase from Desulfovibrio vulgaris, Miyazaki F. J Biochem 97:1025-32 (1985) PMID:2993256
